succinyl-CoA synthetase

Organism: Escherichia coli K-12

Reactions catalysed:
Succinyl-CoA + Adenosine diphosphate + Phosphate => Adenosine triphosphate + Coenzyme A + Succinic acid

Subunits:
Succinyl-CoA ligase [ADP-forming] subunit alpha (sucD, UniProt P0AGE9), 2 copies, EC 6.2.1.5. Involved in catalytic activity. ATP + succinate + CoA = ADP + phosphate + succinyl-CoA.
Succinyl-CoA ligase [ADP-forming] subunit beta (sucC, UniProt P0A836), 2 copies, EC 6.2.1.5. Involved in ATP binding. ATP + succinate + CoA = ADP + phosphate + succinyl-CoA.